NTNG1: pathway-derived functional interactions
Reactome functional interaction network. Organism: Homo sapiens.

NTNG1 is acted on by [catalysis] GPLD1.